Pathway figure: Graphical representation of the YBX1 signaling pathway, leading to drug resistance in HCC
Paper: Transcription factor YBX1 orchestrates drug resistance and tumor progression in HCC. Dennis Kwabiah, et al. Drug Discov Today. 2025 Sep;30(9). PMC12815576, F4
Text mining of the figure suggests these Homo sapiens genes: EGFR, HOTAIR, YBX1, PCK2, PDGFRB

Caption: Graphical representation of the YBX1 signaling pathway, leading to drug resistance in HCC. A diagram illustrating that Akt/PI3K and Ras/Raf/MAPK/ERK signaling phosphorylates p90 ribosomal S6 kinase (RSK), which in turn phosphorylates YBX1 at S102 and triggers the nuclear translocation of pYBX1, which contributes to drug resistance in HCC. The pathway highlights how YBX1 regulates key genes such as PD-L1, MDR1, and CD44 ultimately promoting resistance to targeted therapies in HCC. Overexpression of HOTAIR interacts with YBX1 and kinases of pAKT and pRSK, enhancing the phosphorylation of YBX1, which leads to its nuclear translocation. Nuclear YBX1 activates PI3K/ERK, which further drives Akt and RSK phosphorylation in a positive feedback manner. The activated PI3K/Akt and ERK/RSK promote phosphorylation and nuclear translocation of YBX1. This activates the transcription of target genes to modulate proliferation and resistance
